Pathway figure: Model for how autophagy regulates Notch1 signaling pathway in biliary differentiation of hepatic progenitor cells
Paper: Autophagy regulates biliary differentiation of hepatic progenitor cells through Notch1 signaling pathway. Jianxing Zeng, et al. Cell Cycle. 2016;15(12):1602-1610. PMC4934079, F6
Candidate Homo sapiens genes, from OCR of the figure and alias matching: MTOR, STAT3, NOTCH1

Caption: (A) Model for how autophagy regulates Notch1 signaling pathway in biliary differentiation of hepatic progenitor cells. (B) Schematic illustration of how the mTOR-Notch pathway regulates cell differentiation through the mTOR-STAT3-Notch cascade and the mTOR-autophagy-Notch cascade.
